Pathway figure: Demonstration of uric acid formation pathway; excessive purine-rich diet and cell breakdown leads to hyperuricemia
Paper: Bariatric Surgery and Its Metabolic Echo Effect on Serum Uric Acid Levels. Subodh Bashyal, et al. Cureus. 2024 Apr;16(4):e58103. PMC11013573, F1

Caption: This image is created by Subodh Bashyal.
